Organism: Pseudomonas putida (strain W619)

Member: 3-demethoxyubiquinol 3-hydroxylase, gene coq7 (PputW619_4776), UniProt B1JE29, EC 1.14.99.60
  a 5-methoxy-2-methyl-3-(all-trans-polyprenyl)benzene-1,4-diol + AH2 + O2 = a 3-demethylubiquinol + A + H2O [RHEA:50908]
  Cofactors: Fe cation
  Location: Cell membrane; Peripheral membrane protein
  Evidence for the pathway: by sequence model
Member: 4-hydroxybenzoate octaprenyltransferase, gene ubiA (PputW619_0156), UniProt B1J454, EC 2.5.1.39
  all-trans-octaprenyl diphosphate + 4-hydroxybenzoate = 4-hydroxy-3-(all-trans-octaprenyl)benzoate + diphosphate [RHEA:27782]
  Cofactors: Mg(2+)
  Location: Cell inner membrane; Multi-pass membrane protein
  Evidence for the pathway: by sequence model
Member: 3-octaprenyl-4-hydroxybenzoate carboxy-lyase, gene ubiD (PputW619_5036), UniProt B1JFC8, EC 4.1.1.98
  a 4-hydroxy-3-(all-trans-polyprenyl)benzoate + H(+) = a 2-(all-trans-polyprenyl)phenol + CO2 [RHEA:41680]
  Cofactors: prenylated FMN, Mn(2+)
  Location: Cell membrane; Peripheral membrane protein
  Evidence for the pathway: by sequence model
Member: Ubiquinone/menaquinone biosynthesis C-methyltransferase UbiE, gene ubiE (PputW619_0454), UniProt B1J2S8, EC 2.1.1.163, 2.1.1.201
  a 2-demethylmenaquinol + S-adenosyl-L-methionine = a menaquinol + S-adenosyl-L-homocysteine + H(+) [RHEA:42640]
  a 2-methoxy-6-(all-trans-polyprenyl)benzene-1,4-diol + S-adenosyl-L-methionine = a 5-methoxy-2-methyl-3-(all-trans-polyprenyl)benzene-1,4-diol + S-adenosyl-L-homocysteine + H(+) [RHEA:28286]
  Evidence for the pathway: by sequence model
Member: Ubiquinone biosynthesis O-methyltransferase, gene ubiG (PputW619_1372), UniProt B1J5G4, EC 2.1.1.222, 2.1.1.64
  a 3-demethylubiquinol + S-adenosyl-L-methionine = a ubiquinol + S-adenosyl-L-homocysteine + H(+) [RHEA:44380]
  a 3-(all-trans-polyprenyl)benzene-1,2-diol + S-adenosyl-L-methionine = a 2-methoxy-6-(all-trans-polyprenyl)phenol + S-adenosyl-L-homocysteine + H(+) [RHEA:31411]
  Evidence for the pathway: by sequence model
Regulator: Probable protein kinase UbiB, gene ubiB (PputW619_0452), UniProt B1J2S6, EC 2.7.-.-
  Location: Cell inner membrane; Multi-pass membrane protein
  Function: Is probably a protein kinase regulator of UbiI activity which is involved in aerobic coenzyme Q (ubiquinone) biosynthesis.

Pathway: ubiquinone biosynthesis (cofactor biosynthesis) in Pseudomonas putida (strain W619).
